Pathway figure: Tumor-associated macrophages and PD-1/PD-L1 networking in colorectal cancer
Paper: The role of tumor-associated macrophages and PD-1/PD-L1 networking in colorectal cancer. Melina Yerolatsite, et al. Contemp Oncol (Pozn). 2025 May 09;29(2). PMC12224282, F2
Text mining of the figure suggests these Homo sapiens genes: ALK, JAK1, JAK2, JAK3, TYK2, SOAT1, STAT1, STAT2, STAT3, STAT4, STAT6, STAT5A, STAT5B, CD274, PDLIM7, EPHB2, MAPK1, MAPK3, MAP2K7, MAP2K1, MAP2K2, TRBV20OR9-2, TRA, TRB, TRD, TRG, PDCD1, RPL17, HLA-C

Caption: The PD-1/PD-L1 pathway in tumor cells, tumor-associated macrophages, and T-cells within the tumor microenvironmentImage source: PD-1/PD-L1 pathway: a therapeutic target in CD30+ large cell lymphomas ALK – anaplastic lymphoma kinase – a receptor tyrosine kinase involved in cell growth; rearrangements are implicated in several cancers, EBV – Epstein-Barr Virus – a herpesvirus associated with several malignancies, including nasopharyngeal carcinoma and some lymphomas, LMP1 – latent membrane protein 1 – an EBV-encoded protein with oncogenic properties, MEK/ERK – mitogen-activated protein kinase kinase/extracellular signal-regulated kinase – part of a signaling pathway that regulates cell division and survival, MHC – major histocompatibility complex – a set of genes encoding cell-surface proteins essential for immune recognition, TCR – T-cell receptor – a molecule on T-cells that recognizes antigens presented by MHC molecules Image source: Xie W, Medeiros LJ, Li S, et al. PD-1/PD-L1 pathway: a therapeutic target in CD30+ large cell lymphomas. Biomedicines 2022; 10: 1587
